Category: NIGHT BLINDNESS, CONGENITAL STATIONARY, TYPE 2A
Organism: Homo sapiens
Source: DisGeNet, disease

Members (12):
- CACNA1F, GNAT1, GNB3, GPR179, GRM6, LRIT3, NYX, PDE6B, RHO, SAG, SLC24A1, TRPM1